ABAT (4-aminobutyrate aminotransferase)
Signalling relations curated in SPIKE. Organism: Homo sapiens.

Interacts with: CRK [PMID 17474147]; AHSA1 [PMID 17474147]